5-Carboxymethyl-2-hydroxymuconic semialdehyde (cpd02828) in ModelSEED biochemistry

formula C8H6O6, charge -2, mass 198.0; SMILES O=C/C(=C\C=C(\O)C(=O)[O-])CC(=O)[O-]; InChIKey NLXIEJRQAIHYPN-SOSXVSKCSA-L

Synonyms: 2-Hydroxy-5-carboxymethylmuconate semialdehyde; 2-hydroxy-5-carboxymethyl-cis,cis-muconate 6-semialdehyde; 2-hydroxy-5-carboxymethylmuconate 6-semialdehyde; 2-hydroxy-5-carboxymethylmuconate semialdehyde; 5-Carboxymethyl-2-hydroxymuconate semialdehyde; 5-carboxymethyl-2-hydroxymuconate 6-semialdehyde; 5-carboxymethyl-2-hydroxymuconate semialdehyde; 5-formyl-2-hydroxyhepta-2,4-dienedioate

KEGG C04642; MetaCyc CPD-783; ChEBI 58030; BiGG 5cmhmsa

Formed in:
- O2 + Homoprotocatechuate => H+ + 5-Carboxymethyl-2-hydroxymuconic semialdehyde (rxn02366, EC 1.13.11.15)
Consumed in:
- H2O + NAD + 5-Carboxymethyl-2-hydroxymuconic semialdehyde => NADH + 2 H+ + 5-Carboxymethyl-2-hydroxymuconate (rxn03055, EC 1.1.1.312, 1.2.1.45)
- H2O + NADP + 5-Carboxymethyl-2-hydroxymuconic semialdehyde => NADPH + 2 H+ + 5-Carboxymethyl-2-hydroxymuconate (rxn03056, EC 1.1.1.312, 1.2.1.45)